Polypeptide chain elongation in Scheffersomyces stipitis (strain ATCC 58785 / CBS 6054 / NBRC 10063 / NRRL Y-11545) (Yeast) (Pichia stipitis)

Class: Protein biosynthesis

Member: Elongation factor G, mitochondrial, gene MEF1, UniProt A3GHT9
  Location: Mitochondrion
  Function: Mitochondrial GTPase that catalyzes the GTP-dependent ribosomal translocation step during translation elongation. During this step, the ribosome changes from the pre-translocational (PRE) to the post-translocational (POST) state as the newly formed A-site-bound peptidyl-tRNA and P-site-bound deacylated tRNA move to the P and E sites, respectively. Catalyzes the coordinated movement of the two tRNA molecules, the mRNA and conformational changes in the ribosome.
  Evidence for the pathway: by sequence model
